Reaction class: C8x-C8y:*-C2y:C8y+N4x-C8y+N4x; C8x-C8y:*-O2a:C8x+C8x-C8x+C8x; N1a-N2x:*-C2y:C1b-C1x
KEGG reaction class RC02173 (atom-type changes at the reaction centre, the different atoms and the matched atoms)

Substrate-product pairs:
- Tryptamine / Harmaline

Reactions:
- Tryptamine <=> Harmaline (R08484)
